INP2 (SGD:S000004773)
GO-CAM causal activity model. Organism: Saccharomyces cerevisiae S288C.

Annotated activities:
- INP2 acts in peroxisome inheritance [PMID 16678774]
- INP2 has protein-membrane adaptor activity; input MYO2 [PMID 16678774]
- INP2 has protein-membrane adaptor activity [PMID 16678774]
Other statements:
- INP2 (located in cytoplasm) [PMID 14562095]
- INP2 (located in peroxisomal membrane) [PMID 16678774]